The conventional Kyoto Encyclopedia of Genes and (KEGG)-determined ccRCC pathway in the three cancer nodules with respect to the normal tissue from the right kidney
Genomic Fabric Remodeling in Metastatic Clear Cell Renal Cell Carcinoma (ccRCC): A New Paradigm and Proposal for a Personalized Gene Therapy Approach. Dumitru A. Iacobas, et al. Cancers (Basel). 2020 Dec;12(12):3678. PMC7762545, F3

Regulation of the conventional Kyoto Encyclopedia of Genes and (KEGG)-determined ccRCC pathway in the three cancer nodules with respect to the normal tissue from the right kidney. (a) PTA vs. NOR; (b) PTB vs. NOR; (c) CWM vs. NOR Numbers are the p-values of the pathway overall regulation in the indicated comparisons. Significantly regulated genes: CREBBP (CREB-binding protein), CUL2 (cullin 2), EGLN1/3 (egl-9 family hypoxia-inducible factor 1/3), EP300 (E1A-binding protein p300), TCEB1/2 (transcription elongation factor B (SIII), polypeptide 1/2), TGFA/B1 (transforming growth factor alpha/beta 1), VEGFA (vascular endothelial growth factor A), and VHL.

Text mining of the figure suggests these Homo sapiens genes: SLC2A1, EP300, CREBBP, VEGFA, PDGFB, TGFA, EPAS1, HIF1A, ARNT, ARNT2, RBX1, VHL, EGLN1, EGLN2, EGLN3, CUL2, TGFB2, TGFB3
Text mining of the figure suggests these Mus musculus genes: Slc2a1, Ep300, Crebbp, Vegfa, Pdgfb, Tgfa, Epas1, Hif1a, Arnt, Arnt2, Rbx1, Vhl, Egln1, Egln2, Egln3, Cul2, Tgfb2, Tgfb3, Pas1, tu
